Data on one enzyme class from the literature (BRENDA) (part 1 of 2)

Natural substrates and products:
- NTP + 7 dNTP -> N(pdN)7 + 7 diphosphate (primases are specialized DNA-dependent RNA polymerases that synthesize a short oligoribonucleotide complementary to single-stranded template DNA. In the context of cellular DNA replication, primases are indispensable since DNA polymerases are not able to start DNA polymerization de novo); Sulfolobus islandicus [Beck 2007a]
- ssDNA + n dNTP -> ssDNA/pppdN(pdN)n-1 hybrid + (n-1) diphosphate (primases have a fundamental role in DNA replication. They synthesize a primer that is then extended by DNA polymerases); Sulfolobus islandicus [Boudet 2019]

Substrates and products:
- a template oligonucleotide in which sequence GTCC is flanked by thymine residues is also recognized as substrate, with preferential formation of initiating dinucleotides 5'-A-dG-3' or 5'-dA-dG-3'; Homo sapiens [Garcia-Gomez 2013]
- enzyme can synthesize DNA, RNA, and mixed DNA-RNA primers in vitro. At physiologically relevant ratios of substrate, the primase is almost exclusively a RNA synthetic enzyme. There is little discrimination in the initiation site for ATP over dATP, but the inclusion of dATP results in a general decrease of primer length; Saccharolobus solfataricus, Saccharolobus solfataricus DSM 1617 [Yan 2018]
- enzyme is specific for dNTPs; Pyrococcus furiosus [Bocquier 2001]
- homopolymers as substrates do not yield detectable primase activity; Sulfolobus islandicus [Beck 2007b]
- multifunctional replication protein with primase, DNA polymerase and helicase activity. The minimal region required for primase activity encompasses amino-acid residues 40370; Sulfolobus islandicus [Beck 2010a]
- no substrate: poly(A). In the pH range 6.0-7.6, main products are oilgoribonucleotides of 7 and 14 bases. At pH 8.1 and pH 8.5, longer products are also detected; Methanocaldococcus jannaschii [Desogus 1999]
- no substrates: NTPs; Thermococcus nautili [Gill 2014]
- 5'-CTTCTTCTGTGC-3' + n dNTP -> 5'-CTTCTTCTGTGC-3'/pppdN(pdN)n-1 + (n-1) diphosphate (i.e. minimal substrate which supports synthesis of the full-length primer. The base 3' to the central GTG motif is critical for primer synthesis and the bases 5' of the GTG determine the length of the primer or run-off product); Sulfolobus islandicus [Beck 2007b]
- 5'-FAM-AAAAAAAAAAATCAGCGGACAAAAAAAAAAAA-3' + n dNTP -> 5'-FAM-AAAAAAAAAAATCAGCGGACAAAAAAAAAAAA-3'/pppdN(pdN)n-1 + n-1 diphosphate; Saccharolobus solfataricus, Saccharolobus solfataricus DSM 1617 [Yan 2018]
- 5'-FAM-AAAAAAAAAAATCAGCGGACAAAAAAAAAAAA-3' + n NTP -> 5'-FAM-AAAAAAAAAAATCAGCGGACAAAAAAAAAAAA-3'/pppN(dN)n-1 + n-1 diphosphate; Saccharolobus solfataricus, Saccharolobus solfataricus DSM 1617 [Yan 2018]
- 5'-TTTTTTTTGTGCACTTT + n dNTP -> 5'-TTTTTTTTGTGCACTTT/pppdN(pdN)n-1 + (n-1) diphosphate; Sulfolobus islandicus [Beck 2010b]
- ATP + 7 dNTP -> A(pdN)7 + 7 diphosphate (enzyme synthesizes short (8 nt-long) primers in the presence of single-stranded M13 DNA. The 12-bases-long substrate with the sequence 5'-CTTCTTCTGTGC-3' represents the minimal substrate which supports synthesis of the full-length primer. The base 3' to the central GTG motif is critical for primer synthesis and that the bases 5' of the GTG determine the length of the primer or run-off product but do not appear to be important for the efficiency of primer synthesis); Sulfolobus islandicus [Beck 2007a]
- ATP + 7 dNTP -> A(pdN)7 + 7 diphosphate (formation of a ribonucleotide primer when ORF904 is incubated with ribonucleotides and single-stranded M13 DNA. Effcient dNTP incorporation is strongly dependent on the presence of ATP. The non-hydrolysable analogues beta,gamma-imino-ATP and beta,gamma-methylene-ATP are active in stimulation of primer formation. alpha,beta-methylene-ATP does not enhance primer formation. The stimulatory effect is also seen for GTP and UTP but not for ADP or dATP. The majority of the primers have a length of eight nucleotides. Protein ORF904 shows ATPase, DNA polymerase and primase activity); Sulfolobus islandicus [Lipps 2003]
- bacteriophage M13 ssDNA + n NTP -> bacteriophage M13 ssDNA/pppN(pN)n-1 hybrid + (n-1) diphosphate; Saccharolobus solfataricus, Saccharolobus solfataricus ATCC 35092 [Zuo 2010]
- M13 ssDNA + n ATP -> M13 ssDNA/pppN(pA)n-1 + (n-1) diphosphate; Sulfolobus islandicus [Beck 2007b]
- M13 ssDNA + n dATP -> M13 ssDNA/pppdN(pdA)n-1 + (n-1) diphosphate; Sulfolobus islandicus [Beck 2007b]
- M13 ssDNA + n dNTP -> M13 ssDNA/pppdN(pdN)n-1 + (n-1) diphosphate; Pyrococcus horikoshii, Pyrococcus horikoshii DSM 12428, Pyrococcus furiosus, Saccharolobus solfataricus, Saccharolobus solfataricus DSM 1617, Pyrococcus abyssi, Homo sapiens, Methanocaldococcus jannaschii, Sulfolobus islandicus [Ito 2001, Liu 2001, Lao-Sirieix 2004, Le Breton 2007, Garcia-Gomez 2013, Desogus 1999, Beck 2007b]
- M13 ssDNA + n NTP -> M13 ssDNA/pppN(pN)n-1 + (n-1) diphosphate; Saccharolobus solfataricus, Saccharolobus solfataricus DSM 1617, Pyrococcus abyssi, Homo sapiens, Sulfolobus islandicus [Lao-Sirieix 2004, Le Breton 2007, Garcia-Gomez 2013, Beck 2007b]
- M13mp18 ssDNA + n dNTP -> M13mp18 ss DNA/pppdN(pdN)n-1 + (n-1) diphosphate; Pyrococcus furiosus [Bocquier 2001]
- M13mp18 ssDNA + n dNTP -> M13mp18 ssDNA/pppdN(pdN)n-1 + (n-1) diphosphate; Thermococcus nautili [Gill 2014]
- NTP + 7 dNTP -> N(pdN)7 + 7 diphosphate (formation of a ribonucleotide primer when ORF904 is incubated with ribonucleotides and single-stranded M13 DNA. Effcient dNTP incorporation is strongly dependent on the presence of ATP. The non-hydrolysable analogues beta,gamma-imino-ATP and beta,gamma-methylene-ATP are active in stimulation of primer formation. alpha,beta-methylene-ATP does not enhance primer formation. The stimulatory effect is also seen for GTP and UTP but not for ADP or dATP. The majority of the primers have a length of eight nucleotides. Protein ORF904 shows ATPase, DNA polymerase and primase activity); Sulfolobus islandicus [Lipps 2003]
- NTP + 7 dNTP -> N(pdN)7 + 7 diphosphate (the enzyme synthesizes a mixed primer consisting of a single ribonucleotide at the 5' end followed by seven deoxynucleotides. Ribonucleotides and deoxynucleotides are strictly required at the respective positions within the primer. The primase can initiate primer synthesis with an ATP regardless of the base 5' of the GTG motif and then proceed to synthesize a primer made up of dNTPs. The primase activity is highly sequence-specific and requires the trinucleotide motif GTG in the template. Primer synthesis starts outside of the recognition motif, immediately 5' to the recognition motif); Sulfolobus islandicus [Beck 2007a]
- phage X174 ssDNA + n NTP -> phage X174 ssDNA/pppN(pN)n-1 + (n-1) diphosphate; Saccharolobus solfataricus, Saccharolobus solfataricus DSM 1617 [Lao-Sirieix 2004]
- poly(dC)2500 + n GTP -> poly(dC)2500/pppG(pG)n-1 + n-1 diphosphate; Methanocaldococcus jannaschii [Desogus 1999]
- poly(dT)220 + n ATP -> poly(dT)220/pppdA(pdA)n-1 + (n-1) diphosphate; Pyrococcus furiosus [Bocquier 2001]
- poly(dT)400 + n ATP -> poly(dT)400/pppA(pA)n-1 + n-1 diphosphate; Methanocaldococcus jannaschii [Desogus 1999]
- ssDNA + n dNTP -> ssDNA/pppdN(pdN)n-1 hybrid + (n-1) diphosphate (a small helical bundle prepares primer synthesis by binding two nucleotides that enhance sequence-specific recognition of the DNA template. Archaeoeukaryotic primases require for synthesis a catalytic and an accessory domain. For the pRN1 archaeal primase, this domain is a 115-amino acid helix bundle domain (HBD). Only the HBD binds the DNA template. DNA binding becomes sequence-specific after a major allosteric change in the HBD, triggered by the binding of two nucleotide triphosphates); Sulfolobus islandicus [Boudet 2019]

Cofactors:
- [4Fe-4S]-center (cluster is buried deeply within the protein core); Homo sapiens [Vaithiyalingam 2014]

Metals and ions:
- K+ (5fold and 2fold activation on substrates poly(dT) and poly(dC), respectively, at 20 mM); Methanocaldococcus jannaschii [Desogus 1999]
- Mg2+ (little activity in presence of Mg2+); Pyrococcus furiosus [Bocquier 2001]
- Mg2+ (or Mn2+, required. Optimum concentration 10 mM); Saccharolobus solfataricus [Zuo 2010]
- Mg2+ (or Mn2+, required. Optimum concentration 5 mM); Pyrococcus abyssi [Le Breton 2007]
- Mn2+ (5 mM, required); Pyrococcus furiosus [Bocquier 2001]
- Mn2+ (or Mg2+, required. Optimum concentration 1 mM); Pyrococcus abyssi [Le Breton 2007]
- Mn2+ (or Mg2+, required. Optimum concentration 11 mM); Saccharolobus solfataricus [Zuo 2010]
- Mn2+ (presence of Mn2+ is required); Homo sapiens [Garcia-Gomez 2013]
- Mn2+ (required, optimium concentration 10 mM); Methanocaldococcus jannaschii [Desogus 1999]
- Zn2+ (His141 is involved in the coordination of the zinc ion); Sulfolobus islandicus [Beck 2010a]

Activators (+):
- not activating: Mg2+; Homo sapiens [Vaithiyalingam 2014]
- ATP (ATP binding enhances sequence-specific DNA recognition for primase anchoring); Sulfolobus islandicus [Boudet 2019]
- ATP (presence of ATP is required); Sulfolobus islandicus [Beck 2007b]
- ATP (presence of ATP stimulates in vitro replication of M13 ssDNA); Pyrococcus furiosus [Liu 2001]
- ATP ATP-induced structural switch that mediates specific DNA recognition in an archaeoeukaryotic primase; Sulfolobus islandicus [Walker 2019]
- KCl (in the presence of Mg2+, primase activity is inhibited almost 4fold by increasing the KCl concentration from 15 mM to 150 mM. In the presence of Mn2+, KCl stimulates RNA synthesis); Homo sapiens [Baranovskiy 2016]
- Mn2+ (significantly enhances the binding of nucleotide to primase,which correlates with higher catalytic efficiency in vitro); Homo sapiens [Vaithiyalingam 2014]

Inhibitors (-):
- adenosine 5'-(beta,gamma-imido)triphosphate; Sulfolobus islandicus [Beck 2007a]
- adenosine 5'-(beta,gamma-methylenetriphosphate); Sulfolobus islandicus [Beck 2007a]
- KCl (in the presence of Mg2+, primase activity is inhibited almost 4fold by increasing the KCl concentration from 15 mM to 150 mM. In the presence of Mn2+, KCl stimulates RNA synthesis); Homo sapiens [Baranovskiy 2016]

KM:
- pH 7.5, 50°C, kinetic properties of the primase activity; Sulfolobus islandicus [Beck 2007a]
- 0.032 mM for dATP (50°C, pH 7.5, synthesis of full-length primer); Sulfolobus islandicus [Beck 2007b]
- 0.15 mM for ATP (50°C, pH 7.5, synthesis of full-length primer); Sulfolobus islandicus [Beck 2007b]
- 0.2 mM for 5'-CTTCTTCTGTGC-3' (50°C, pH 7.5, synthesis of full-length primer); Sulfolobus islandicus [Beck 2007b]
- 198 mM for dNTP (pH 8.0, 60°C, presence of 5 mM Mn2+, 10 mM Mg2+); Pyrococcus abyssi [Le Breton 2007]
- 27.5 mM for NTP (pH 8.0, 60°C, presence of 10 mM Mg2+); Pyrococcus abyssi [Le Breton 2007]
- 5 mM for dNTP (pH 8.0, 60°C, presence of 10 mM Mg2+); Pyrococcus abyssi [Le Breton 2007]
- 60.5 mM for dNTP (pH 8.0, 60°C, presence of 5 mM Mg2+); Pyrococcus abyssi [Le Breton 2007]

kcat:
- pH 7.5, 50°C, kinetic properties of the primase activity; Sulfolobus islandicus [Beck 2007a]
- 0.00013 s-1 for NTP (pH 8.5, 70°C); Saccharolobus solfataricus [Zuo 2010]
- 0.1 s-1 for 5'-CTTCTTCTGTGC-3' (50°C, pH 7.5, synthesis of full-length primer); Sulfolobus islandicus [Beck 2007b]
- 0.11 s-1 for ATP (50°C, pH 7.5, synthesis of full-length primer); Sulfolobus islandicus [Beck 2007b]
- 0.16 s-1 for dATP (50°C, pH 7.5, synthesis of full-length primer); Sulfolobus islandicus [Beck 2007b]

kcat/KM:
- pH 7.5, 50°C, kinetic properties of the primase activity; Sulfolobus islandicus [Beck 2007a]
- 0.00041 mM-1 s-1 for NTP (pH 8.5, 70°C); Saccharolobus solfataricus [Zuo 2010]
- 0.014 mM-1 s-1 for 5'-CTTCTTCTGTGC-3' (50°C, pH 7.5, synthesis of full-length primer); Sulfolobus islandicus [Beck 2007b]
- 0.016 mM-1 s-1 for ATP (50°C, pH 7.5, synthesis of full-length primer); Sulfolobus islandicus [Beck 2007b]
- 0.023 mM-1 s-1 for dATP (50°C, pH 7.5, synthesis of full-length primer); Sulfolobus islandicus [Beck 2007b]

Function:
- physiological function (PriSL is capable of utilising both ribonucleotides and deoxyribonucleotides for primer synthesis in the presence of natural, or synthetic, single-stranded DNA. Products range from dinucleotides to DNA molecules in excess of 7 kb and RNA up to 1 kb in length. PriSL has a significantly higher affinity for ribonucleotides than for deoxyribonucleotides); Saccharolobus solfataricus [Lao-Sirieix 2004]
- physiological function (The minimal region of the protein required for primase activity encompasses amino-acid residues 40-370. The C-terminal part of the minimal region folds into a compact domain with six helices and is stabilized by a disulfide bond. The C-terminal helix of the helix bundle domain is required for primase activity); Sulfolobus islandicus [Beck 2010b]
- physiological function (computational study of the protein sequences and structures of the superfamily of archaeo-eukaryotic primases. Comparison of the enzymes from Pyrococcus furiosus, Sulfolobus islandicus, and others); Sulfolobus islandicus, Pyrococcus furiosus [Iyer 2005]
- physiological function (does not catalyze by itself the synthesis of short RNA primers but preferentially utilizes deoxynucleotides to synthesize DNA fragments up to several kilobases in length. PriS does not require primers for the synthesis of long DNA strands. PriS interacts with replication protein A); Pyrococcus furiosus [Bocquier 2001]
- physiological function (isoform PRIMPOL gene silencing or ablation impairs mitochondrial DNA replication. PrimPol is proposed to facilitate replication fork progression by acting as a translesion DNA polymerase or as a specific DNA primase reinitiating downstream of lesions that block synthesis during both mitochondrial and nuclear DNA replication); Homo sapiens [Garcia-Gomez 2013]
- physiological function (primase/polymerase PolpTN2 is encoded by the pTN2 plasmid and exhibits primase, polymerase and nucleotidyl transferase activities. It specifically incorporates dNTPs, to the exclusion of rNTPs. PolpTN2 can efficiently prime DNA synthesis by PolB DNA polymerase. The N-terminal PriS-like domain of PolpTN2 exhibits all activities of the full-length enzyme but is much less efficient in priming cellular DNA polymerases. The N-terminal domain possesses reverse transcriptase activity); Thermococcus nautili [Gill 2014]
- physiological function (primases are specialized DNA-dependent RNA polymerases that synthesize a short oligoribonucleotide complementary to single-stranded template DNA. In the context of cellular DNA replication, primases are indispensable since DNA polymerases are not able to start DNA polymerization de novo); Sulfolobus islandicus [Beck 2007a]
- physiological function (primases have a fundamental role in DNA replication. They synthesize a primer that is then extended by DNA polymerases); Sulfolobus islandicus [Boudet 2019]
- physiological function (replication protein A directly interacts with primase subunit PrimS); Pyrococcus furiosus [Komori 2001]
- physiological function (the C-terminal domain of the large subunit Prim2 plays a major role in template-primer binding and also defines the elements of the DNA template and the RNA primer that interact with the domain. The interaction with a template-primer involving the terminal 5'-triphosphate of RNA and the 3'-overhang of DNA results in a stable complex between the C-terminal domain of Prim2 and the DNA/RNA duplex); Homo sapiens [Baranovskiy 2016]
- physiological function (the complex between subunits PriS and PriL shows higher DNA binding activity than the catalytic PriS subunit alone. The amount of DNA synthesized by the complex is much more abundant and shorter in length than that by PriS alone. The activity for RNA primer synthesis is not detected with PriS alone but observed using the complex in vitro); Pyrococcus furiosus [Liu 2001]
- physiological function (the enzyme is able to synthesize products far longer than templates in vitro. The long products result from template-dependent polymerization across discontinuous templates, which is initiated through either primer synthesis or terminal transfer, and occurs efficiently on templates containing contiguous dCs. The enzyme is able to promote strand annealing. PriSL catalyzes template-dependent polymerization across discontinuous templates with either dNTPs or rNTPs as the substrates but prefers the latter); Saccharolobus solfataricus [Hu 2012]
- physiological function (the enzyme plays a role in DNA damage tolerance rather than initiation of DNA replication. Because of its ability to carry out translesion synthesis and to bypass template lesions such as thymine dimers, PrimPol is important for re-priming and resolution of stalled replication forks. Physiologically, PrimPol resolves stalled replication forks that occur if DNA lesions such as UV-induced cyclobutane thymine dimers and (6-4) thymine dimers obstruct the replisome function); Homo sapiens [Bergsch 2019]
- physiological function (the primase activity synthesizes a mixed primer consisting of a single ribonucleotide at the 5' end followed by seven deoxynucleotides. Ribonucleotides and deoxynucleotides are strictly required at the respective positions within the primer. The primase activity is highly sequence-specific and requires the trinucleotide motif GTG in the template. Primer synthesis starts outside of the recognition motif, immediately 5' to the recognition motif. Non-complementary bases are not incorporated into the primer); Sulfolobus islandicus [Beck 2007b]
- physiological function (the small subunit PrimS alone has no RNA synthesis activity but can synthesize up to 3 kb long DNA strands. Addition of the large subunit increases the rate of DNA synthesis but decreases the length of the DNA fragments synthesized and confers RNA synthesis capability. The primase has comparable affinities for ribonucleotides and deoxyribonucleotides. DNA primase also displays DNA polymerase, gapfilling, and strand-displacement activities); Pyrococcus abyssi [Le Breton 2007]

Localisation:
- mitochondrion; Homo sapiens [Garcia-Gomez 2013]
- nucleus; Homo sapiens [Garcia-Gomez 2013]

Variants:
- D101 (catalytic site mutant, complete loss of activity); Saccharolobus solfataricus [Lao-Sirieix 2004]
- D103 (catalytic site mutant, complete loss of activity); Saccharolobus solfataricus [Lao-Sirieix 2004]
- D111A (the mutant protein is deficient and DNA polymerase activity and primase activity, ATPase activity is unaffected); Sulfolobus islandicus [Lipps 2003]
- D111N (residue is essential for viability); Saccharomyces cerevisiae [Vaithiyalingam 2014]
- D113N (residue is essential for viability); Saccharomyces cerevisiae [Vaithiyalingam 2014]
- D114A/E116A (mutant in two potential metal bindig sites, inactive); Homo sapiens [Garcia-Gomez 2013]
- D235E mutation of aspartic acid by glutamic acid in DNA primase small (catalytic) subunit PriS may occur naturally due to a misrepair on the DNA replication and by a substitution of the third nucleotide of the codons GAU and GAC to GAA to GAG, corresponding to aspartic acid and glutamic acid, respectively. The in silico analysis suggests that these mutations in PriL may cause destabilization on its structure interfering with replication mechanisms of Saccharolobus solfataricus. In addition, the mutation may alter the interactions with other molecules, such as salt bridges Saccharolobus solfataricus; Saccharolobus solfataricus [e Souza 2017]
- D241E mutation of aspartic acid by glutamic acid in DNA primase small (catalytic) subunit PriS may occur naturally due to a misrepair on the DNA replication and by a substitution of the third nucleotide of the codons GAU and GAC to GAA to GAG, corresponding to aspartic acid and glutamic acid, respectively. The in silico analysis suggests that these mutations in PriL may cause destabilization on its structure interfering with replication mechanisms of Saccharolobus solfataricus. In addition, the mutation may alter the interactions with other molecules, such as salt bridges Saccharolobus solfataricus; Saccharolobus solfataricus [e Souza 2017]
- D314N (residue is essential for viability); Saccharomyces cerevisiae [Vaithiyalingam 2014]
- D62E mutation of aspartic acid by glutamic acid in DNA primase small (catalytic) subunit PriS may occur naturally due to a misrepair on the DNA replication and by a substitution of the third nucleotide of the codons GAU and GAC to GAA to GAG, corresponding to aspartic acid and glutamic acid, respectively. The in silico analysis suggests that these mutations in PriL may cause destabilization on its structure interfering with replication mechanisms of Saccharolobus solfataricus. In addition, the mutation may alter the interactions with other molecules, such as salt bridges Saccharolobus solfataricus; Saccharolobus solfataricus [e Souza 2017]
- delC370 (deletion mutant retains the strict ATP dependence for primer synthesis); Sulfolobus islandicus [Beck 2007a]
- delC526 (deletion mutant retains the strict ATP dependence for primer synthesis); Sulfolobus islandicus [Beck 2007a]
- E175G (complete loss of activity); Saccharolobus solfataricus [Zuo 2010]
- F260A (primase activity is similar to wild-type enzyme); Sulfolobus islandicus [Beck 2010a]
- H141A (loss of primase activity); Sulfolobus islandicus [Beck 2010b]
- H141A (mutant enzyme without primase and polymerase activity); Sulfolobus islandicus [Beck 2010a]
- H168A (residue is essential for viability); Saccharomyces cerevisiae [Vaithiyalingam 2014]
- H299D (10fold reduction in affinity for replication protein A); Homo sapiens [Vaithiyalingam 2014]
- H323A (residue is essential for viability); Saccharomyces cerevisiae [Vaithiyalingam 2014]
- K326A (residue is essential for viability); Saccharomyces cerevisiae [Vaithiyalingam 2014]
- N175 (residue involved in DNA-binding. Mutant accumulates dinucleotides, no other products are formed); Saccharolobus solfataricus [Lao-Sirieix 2004]
- R164A (residue is essential for viability); Saccharomyces cerevisiae [Vaithiyalingam 2014]
- R165A (residue is essential for viability); Saccharomyces cerevisiae [Vaithiyalingam 2014]
- R176 (residue involved in DNA binding. Mutant accumulates dinucleotides, no other products are formed); Saccharolobus solfataricus [Lao-Sirieix 2004]
- R302 (50fold reduction in affinity for replication protein A); Homo sapiens [Vaithiyalingam 2014]
- S162A (residue is essential for viability); Saccharomyces cerevisiae [Vaithiyalingam 2014]
- W314A (poor primase activity); Sulfolobus islandicus [Beck 2010b]
- W314A (primer formation is severely impaired, very small amount of wild-type like products are formed); Sulfolobus islandicus [Beck 2010a]
- W314F (reduced primase activity); Sulfolobus islandicus [Beck 2010b]
- W314Y (reduced primase activity); Sulfolobus islandicus [Beck 2010b]
- W347A (no reduction in primase activity); Sulfolobus islandicus [Beck 2010b]
- W347A (primase activity is similar to wild-type enzyme); Sulfolobus islandicus [Beck 2010a]
- W361A (no reduction in primase activity); Sulfolobus islandicus [Beck 2010b]
- W361A (primase activity is similar to wild-type enzyme); Sulfolobus islandicus [Beck 2010a]
- Y352A (loss of primase activity); Sulfolobus islandicus [Beck 2010b]
- Y352A (primase activity is completely abolished); Sulfolobus islandicus [Beck 2010a]
- Y352F (no reduction in primase activity); Sulfolobus islandicus [Beck 2010b]
- Y352H (loss of primase activity); Sulfolobus islandicus [Beck 2010b]
- Y352W (loss of primase activity); Sulfolobus islandicus [Beck 2010b]
- Y367A (no reduction in primase activity); Sulfolobus islandicus [Beck 2010b]
- Y367A (primase activity is similar to wild-type enzyme); Sulfolobus islandicus [Beck 2010a]

Enzyme: EC 2.7.7.102: DNA primase AEP.
Protein:
- Thermococcus nautili [Gill 2014]
- PRI1 (P10363) (subunit Pri1); Saccharomyces cerevisiae [Vaithiyalingam 2014]
- priL (O57935) (large subunit PriL); Pyrococcus horikoshii, Pyrococcus horikoshii DSM 12428 [Ito 2003, Ito 2001]
- priL (Q9UWW1) (AND Q97Z83 AND Q97ZS7 Q9UWW1: DNA primase large subunit PriL, Q97Z83: DNA primase small (catalytic) subunit PriS, Q97ZS7: PriX domain-containing protein); Saccharolobus solfataricus, Saccharolobus solfataricus ATCC 35092 [e Souza 2017, Holzer 2017]
- PRIM1 (P49642), POLA1 (P09884) (P49642 i.e. small subunit Prim1, P09884, i.e. large catalytic subunit); Homo sapiens [Lee 2018]
- PRIM1 (P49642), PRIM2 (P49643) (P49642 i.e. small subunit Prim1, P49643 i.e. large subunit Prim2); Homo sapiens [Baranovskiy 2016]
- PRIM1 (P49642), PRIM2 (P49643) (PRIM1 (P49642): subunit Prim1; PRIM1 (P49642), PRIM2 (P49643): P49642 i.e. subunit Prim1, P49643 i.e. large subunit Prim2); Homo sapiens [Vaithiyalingam 2014]
- PRIMPOL (Q96LW4); Homo sapiens [Garcia-Gomez 2013, Bergsch 2019]
- priS (Q58249) (small subunit PriS); Methanocaldococcus jannaschii [Desogus 1999]
- priS (Q97Z83), priL (Q9UWW1) (Q97Z83 i. e. small subunit PriS, Q9UWW1 i.e. large subunit PriL); Saccharolobus solfataricus, Saccharolobus solfataricus ATCC 35092 [Zuo 2010]
- priS (Q97Z83), priL (Q9UWW1) (Q97Z83 i.e. small subunit PriS, Q9UWW1 i.e large subunit PriL); Saccharolobus solfataricus, Saccharolobus solfataricus DSM 1617 [Yan 2018]
- priS (Q97Z83), priL (Q9UWW1) (Q97Z83 i.e. small subunit PriS, Q9UWW1 i.e. large subunit PriL); Saccharolobus solfataricus, Saccharolobus solfataricus DSM 1617, Saccharolobus solfataricus DSM 16170 [Lao-Sirieix 2004, Hu 2012]
- priS (Q9P9H1) (small subunit PriS); Pyrococcus furiosus [Bocquier 2001, Komori 2001, Iyer 2005]
- priS (Q9P9H1), priL (Q8U4H7) (Q9P9H1, i.e. small subunit PriS, Q8U4H7, i.e. large subunit PriL); Pyrococcus furiosus [Liu 2001]
- priS (Q9V292), priL (Q9V291) (Q9V292 i.e. small subunit PriS, Q9V291 i.e. large subunit PriL); Pyrococcus abyssi [Le Breton 2007]
- Q54324; Sulfolobus islandicus [Iyer 2005, Boudet 2019, Walker 2019]
- Q54324 (encoded on plasmid pRN1); Sulfolobus islandicus [Beck 2007b, Beck 2010b]
- Q54324 (plasmid pRN1); Sulfolobus islandicus [Lipps 2003, Beck 2007a, Beck 2010a]

References:
[Lipps 2003] Lipps, G.; Röther, S.; Hart, C.; Krauss, G. A novel type of replicative enzyme harbouring ATPase, primase and DNA polymerase activity (2003), EMBO J., 22, 2516-2525.
[Beck 2007a] Beck, K.; Lipps, G. Properties of an unusual DNA primase from an archaeal plasmid (2007), Nucleic Acids Res., 35, 5635-5645.
[Beck 2010a] Beck, K.; Vannini, A.; Cramer, P.; Lipps, G. The archaeo-eukaryotic primase of plasmid pRN1 requires a helix bundle domain for faithful primer synthesis (2010), Nucleic Acids Res., 38, 6707-6718.
[Lee 2018] Lee, J.; Park, K.; An, J.; Kang, J.; Shen, H.; Wang, J.; Eom, S. Structural and biochemical insights into inhibition of human primase by citrate (2018), Biochem. Biophys. Res. Commun., 507, 383-388 .
[Bocquier 2001] Bocquier, A.; Liu, L.; Cann, I.; Komori, K.; Kohda, D.; Ishino, Y. Archaeal primase Bridging the gap between RNA and DNA polymerases (2001), Curr. Biol., 11, 452-456 .
[Ito 2003] Ito, N.; Nureki, O.; Shirouzu, M.; Yokoyama, S.; Hanaoka, F. Crystal structure of the Pyrococcus horikoshii DNA primase-UTP complex Implications for the mechanism of primer synthesis (2003), Genes Cells, 8, 913-923 .
[Ito 2001] Ito, N.; Nureki, O.; Yokoyama, S.; Hanaoka, F. Crystallization and preliminary x-ray analysis of a DNA primase from hyperthermophilic archaeon Pyrococcus horikoshii (2001), J. Biochem., 130, 727-730 .
[Komori 2001] Komori, K.; Ishino, Y. Replication protein A in Pyrococcus furiosus is involved in homologous DNA recombination (2001), J. Biol. Chem., 276, 25654-25660 .
[Liu 2001] Liu, L.; Komori, K.; Ishino, S.; Bocquier, A.; Cann, I.; Kohda, D.; Ishino, Y. The archaeal DNA primase Biochemical characterization of the p41-p46 complex from Pyrococcus furiosus (2001), J. Biol. Chem., 276, 45484-45490 .
[Baranovskiy 2016] Baranovskiy, A.; Zhang, Y.; Suwa, Y.; Gu, J.; Babayeva, N.; Pavlov, Y.; Tahirov, T. Insight into the human DNA primase interaction with template-primer (2016), J. Biol. Chem., 291, 4793-4802 .
[Lao-Sirieix 2004] Lao-Sirieix, S.; Bell, S. The heterodimeric primase of the hyperthermophilic archaeon Sulfolobus solfataricus possesses DNA and RNA primase, polymerase and 3'-terminal nucleotidyl transferase activities (2004), J. Mol. Biol., 344, 1251-1263 .
[Le Breton 2007] Le Breton, M.; Henneke, G.; Norais, C.; Flament, D.; Myllykallio, H.; Querellou, J.; Raffin, J. The heterodimeric primase from the euryarchaeon Pyrococcus abyssi a multifunctional enzyme for initiation and repair? (2007), J. Mol. Biol., 374, 1172-1185 .
[Zuo 2010] Zuo, Z.; Rodgers, C.J.; Mikheikin, A.L.; Trakselis, M.A. Characterization of a functional DnaG-type primase in archaea implications for a dual-primase system (2010), J. Mol. Biol., 397, 664-676 .
[Vaithiyalingam 2014] Vaithiyalingam, S.; Arnett, D.R.; Aggarwal, A.; Eichman, B.F.; Fanning, E.; Chazin, W.J. Insights into eukaryotic primer synthesis from structures of the p48 subunit of human DNA primase (2014), J. Mol. Biol., 426, 558-569 .
[Garcia-Gomez 2013] Garcia-Gomez, S.; Reyes, A.; Martinez-Jimenez, M.I.; Chocron, E.S.; Mouron, S.; Terrados, G.; Powell, C.; Salido, E.; Mendez, J.; Holt, I.J.; Blanco, L. PrimPol, an archaic primase/polymerase operating in human cells (2013), Mol. Cell, 52, 541-553 .
[Desogus 1999] Desogus, G.; Onesti, S.; Brick, P.; Rossi, M.; Pisani, F. Identification and characterization of a DNA primase from the hyperthermophilic archaeon Methanococcus jannaschii (1999), Nucleic Acids Res., 27, 4444-4450 .
[Iyer 2005] Iyer, L.M.; Koonin, E.V.; Leipe, D.D.; Aravind, L. Origin and evolution of the archaeo-eukaryotic primase superfamily and related palm-domain proteins structural insights and new members (2005), Nucleic Acids Res., 33, 3875-3896 .
[Beck 2007b] Beck, K.; Lipps, G. Properties of an unusual DNA primase from an archaeal plasmid (2007), Nucleic Acids Res., 35, 5635-5645 .
[Beck 2010b] Beck, K.; Vannini, A.; Cramer, P.; Lipps, G. The archaeo-eukaryotic primase of plasmid pRN1 requires a helix bundle domain for faithful primer synthesis (2010), Nucleic Acids Res., 38, 6707-6718 .
[Hu 2012] Hu, J.; Guo, L.; Wu, K.; Liu, B.; Lang, S.; Huang, L. Template-dependent polymerization across discontinuous templates by the heterodimeric primase from the hyperthermophilic archaeon Sulfolobus solfataricus (2012), Nucleic Acids Res., 40, 3470-3483 .
[Gill 2014] Gill, S.; Krupovic, M.; Desnoues, N.; Beguin, P.; Sezonov, G.; Forterre, P. A highly divergent archaeo-eukaryotic primase from the Thermococcus nautilus plasmid, pTN2 (2014), Nucleic Acids Res., 42, 3707-3719 .
[Yan 2018] Yan, J.; Holzer, S.; Pellegrini, L.; Bell, S.D. An archaeal primase functions as a nanoscale caliper to define primer length (2018), Proc. Natl. Acad. Sci. USA, 115, 6697-6702 .
[e Souza 2017] e Souza, E.; Diniz, M. Prediction of mutations on structure primase of the archaeon Sulfolobus solfataricus (2017), Acta Sci. Biol. Sci., 39, 463-467 .
[Boudet 2019] Boudet, J.; Devillier, J.C.; Wiegand, T.; Salmon, L.; Meier, B.H.; Lipps, G.; Allain, F.H. A small helical bundle prepares primer synthesis by binding two nucleotides that enhance sequence-specific recognition of the DNA template (2019), Cell, 176, 154-166.e13 .
[Walker 2019] Walker, M.J.; Varani, G. An allosteric switch primes sequence-specific DNA recognition (2019), Cell, 176, 4-6 .
[Bergsch 2019] Bergsch, J.; Allain, F.H.; Lipps, G. Recent advances in understanding bacterial and archaeoeukaryotic primases (2019), Curr. Opin. Struct. Biol., 59, 159-167 .
[Holzer 2017] Holzer, S.; Yan, J.; Kilkenny, M.; Bell, S.; Pellegrini, L. Primer synthesis by a eukaryotic-like archaeal primase is independent of its Fe-S cluster (2017), Nat. Commun., 8, 1718 .